Automatic matches of the figure's words to Homo sapiens gene names (unchecked): LTB, CHUK, IKBKB, IKBKG, IKBKE, TBK1, CUX1, NFKB2, OAS3, PMEL, SART3, TPX2, SND1, ASCC2, NFKBIA, RELA, SYT1, GORASP1, WNK1, CD40, ARHGEF7, ASCC1, H3P40, FKBP4, GTF2H4, PMPCB, PSIP1, H3P42

Caption: Schematic representation of the role of IKK in human gastric cancer cells. The signalings activated by H. pylori are indicated with a boldface solid line, and those induced by LT are indicated with a broken line. cag-positive H. pylori activated TAK1 and IKK complex, followed by a classical pathway activation via IKKβ and by IKKα nuclear translocation in AGS cells. In contrast, LT induced classical pathway activation as well as alternative pathway activation through p100 processing.
Paper: Helicobacter pylori Induces IκB Kinase α Nuclear Translocation and Chemokine Production in Gastric Epithelial Cells . Yoshihiro Hirata, et al. Infect Immun. 2006 Mar;74(3):1452-1461. PMC1418661, F7
Pathway figure: Schematic representation of the role of IKK in human gastric cancer cells
